# fhuACDB

Organism: Escherichia coli K-12 MG1655
Source: RegulonDB 14.5
Location: 167484-173444, forward strand
Promoter sequences: the transcription start is the capital letter

Genes in order:
1. fhuA (b0150): ferrichrome outer membrane transporter/phage receptor
2. fhuC (b0151): Fe(3+) hydroxamate ABC transporter ATP binding subunit
3. fhuD (b0152): Fe(3+) hydroxamate ABC transporter periplasmic binding protein
4. fhuB (b0153): Fe(3+) hydroxamate ABC transporter membrane subunit

Transcription units:
- fhuA, fhuC, fhuD, fhuB; repressed by [2Fe-2S] cluster. Weak evidence, PMID 37026477.
- fhuA, fhuC, fhuD, fhuB, from promoter fhuAp (sigma70), start -42 from fhuA, sequence tgcgtaccgcttgcgaacccgccagcgtttcgaatattatcttatctttataataatcatTctcgtttacgttatcattca; repressed by [2Fe-2S] cluster. Unrated evidence, PMID 2823072, 3020380, 6315685.
